A compound

[Properties]
- Formula: C29H42N7O18P3S
- Exact mass: 901.1520
- Mol weight: 901.67

The compound described above: Phenoxyacetyl-CoA
KEGG compound C02577

[Cross-references]
- PubChem: 5572
- ChEBI: 28964
- J-GLOBAL: J2.739.099D
